Relations of Homo sapiens PCDHA13 in Comparative Toxicogenomics Database, through Pathway Commons
Gene-to-gene relations here were derived automatically, often by joining two papers through a shared chemical. They need not mean that one gene acts on the other.

PCDHA13 has its expression controlled by TGFB1 [PMID 30165855].
PCDHA13 is affected by 17beta-estradiol [PMID 30165855]; N(alpha)-methyl-L-tryptophan [PMID 31054353]; aflatoxin B1 [PMID 27153756]; amosite asbestos [PMID 29626692]; arsenite(3-) [PMID 23974009]; crocidolite asbestos [PMID 29626692]; valproic acid [PMID 29154799].